CDP-1L-myo-inositol (cpd21039) in ModelSEED biochemistry

formula C15H23N3O16P2, charge -2, mass 565.0; SMILES Nc1ccn([C@@H]2O[C@H](COP(=O)([O-])OP(=O)([O-])O[C@@H]3[C@@H](O)[C@H](O)[C@@H](O)[C@H](O)[C@@H]3O)[C@@H](O)[C@H]2O)c(=O)n1; InChIKey FWZKVMBRYZSGFS-WRUQXNMMSA-L

Synonyms: 5'-O-{[({[(1R,2S,3R,4R,5S,6S)-2,3,4,5,6-pentahydroxycyclohexyl]oxy}phosphinato)oxy]phosphinato}cytidine; CDP-3D-myo-inositol(2-); CDP-inositol

KEGG C19794; MetaCyc CPD-12855; ChEBI 62573

Formed in:
- CTP + H+ + Inositol 3-phosphate <=> PPi + CDP-1L-myo-inositol (rxn16512, EC 2.7.7.74)
Consumed in:
- Inositol 3-phosphate + CDP-1L-myo-inositol <=> CMP + H+ + Bis(1L-myo-inositol)-3,1'-phosphate 1-phosphate (rxn16513, EC 2.7.8.34)
- CDP-1L-myo-inositol + 1-2-Dialkylglycerols <=> CMP + H+ + Dialkylglycerophosphoinositols (rxn41353)